salidroside biosynthesis

Organism: Arabidopsis thaliana
Source: AraCyc PMN 17

Reactions in order:
1. L-tyrosine + H+ => tyramine + CO2 (EC 4.1.1.28, 4.1.1.25; TYROSINE-DECARBOXYLASE-RXN)
   enzyme: tyrosine decarboxylase, encoded by TYRDC1 (AT4G28680)
   enzyme: aromatic-L-amino-acid decarboxylase, encoded by AT2G20340
2. tyramine + dioxygen + H2O => (4-hydroxyphenyl)acetaldehyde + ammonium + hydrogen peroxide (EC 1.4.3.4; RXN-5821)
   no enzyme is linked to this step in the database
3. H+ + (4-hydroxyphenyl)acetaldehyde + NADH => 4-tyrosol + NAD+ (EC 1.1.1.1; RXN3O-4113)
   no enzyme is linked to this step in the database
4. 4-tyrosol + UDP-α-D-glucose => salidroside + UDP + H+ (EC 2.4.1; RXN-12370)
   enzyme: enzyme, encoded by AT5G14860, AT2G16890

Genes (4): TYRDC, AAS, AT5G14860, AT2G16890

Identifier: PWY-6802
Pathway class: Secondary Metabolite Biosynthesis
References: PMID 17329834, 21497865, 17333022, 21538102, 15227984

Summary:
Supporting evidence for this pathway in Arabidopsis thaliana col: Enzyme(s) that catalyzes one or more of the key reactions in this pathway were predicted in Arabidopsis thaliana col. Summary from MetaCyc: Salidroside is an important pharmaceutical compound isolated from Rhodiola species. These species are mainly found in alpine regions of Asia and Scandinavia. It is an adaptogen with medicinal properties such as anti-fatigue, anti-senescence and anti-radiation effects. Natural habitats are limiting for its continuous supply and the cultivation of this plant requires 4-5 years, therefore, alternate ways to produce salidroside have been explored using in vitro studies. Salidroside is a phenylethanoid glycoside and is derived from phenylalanine or L-tyrosine. Over expression of PAL gene did not increase salidroside production as shown in this study [PMID 18426479]. salidroside production, using Rhodiola sachalinensis hairy roots induced by Agrobacterium rhizogenes gave promising yields. The optimal concentration of the precursors; 4-tyrosol, phenylalanine and L-tyrosine along with elicitor concentration was established in this study [PMID 17329834]. Salidroside is mainly found in the roots. The glycosylation of 4-tyrosol is the final step of the biosynthesis of salidroside, the glycosyltransferases responsible for salidroside biosynthesis have been isolated [PMID 21497865] and [PMID 17333022]. The biosynthesis of 4-tyrosol was worked out latter; its precursor was thought to be tyramine, which is synthesized from L-tyrosine. The isolation and over expression of a tyrosine decarboxylase resulted in the increase in 4-tyrosol and salidroside production, indicating its role in the biosynthesis of salidroside [PMID 21538102]. Further, in this study [PMID 15227984] it has been shown that red light promotes salidroside production but decreases the plant biomass.
